# Chorismate synthase (gene AROC, UniProt Q0BVN0, HMDBP12885); also called CS, 5-enolpyruvylshikimate-3-phosphate phospholyase

Organism: Granulibacter bethesdensis CGDNIH1
EC: 4.2.3.5
Specific function: Catalyzes the anti-1,4-elimination of the C-3 phosphate and the C-6 proR hydrogen from 5-enolpyruvylshikimate-3-phosphate (EPSP) to yield chorismate, which is the branch point compound that serves as the starting substrate for the three terminal pathways of aromatic amino acid biosynthesis. This reaction introduces a second double bond into the aromatic ring system.
Domains: Chorismate_synt (PF01264)

## Pathways
Biosynthesis of amino acids (map01230); Biosynthesis of secondary metabolites (map01110); chorismate biosynthesis; Phenylalanine, tyrosine and tryptophan biosynthesis (map00400)

## Associated metabolites
D-Erythrose

## Gene Ontology
Biological process: cellular amino acid biosynthetic process; aromatic amino acid family biosynthetic process; chorismate biosynthetic process
Molecular function: chorismate synthase activity

## References
PMID 17827295